Possible Homo sapiens genes, matched automatically to the figure's text: DAPK2, CIDEC, PIAS3, STAT3

Caption: PIAS3 acts through STAT3 dependent and independent pathways to disrupt Bcl-2 protein family binding equilibrium at the mitochondria (mito) and promote apoptosis. These effects are p53 independent. Puma is shown as one example of how p53 regulates mitochondrial apoptotic pathways.
Paper: PIAS3 activates the intrinsic apoptotic pathway in non-small cell lung cancer cells independent of p53 status. Snehal Dabir, et al. Int J Cancer. ;134(5):1045-1054. PMC4199747, F6
Pathway figure: PIAS3 activates the intrinsic apoptotic pathway in non-small cell lung cancer cells independent of p53 status
